# ZMPSTE24, zinc metallopeptidase STE24 (Homo sapiens)

Lipid-related gene in the LIPID MAPS Proteome Database (LMP003598). Gene ID 10269. UniProt O75844.

Synonyms: FACE-1; FACE1; HGPS; PRO1; STE24; Ste24p
Alternate names: CAAX prenyl protease 1 homolog; zinc metallopeptidase STE24 homolog; zinc metalloproteinase Ste24 homolog; prenyl protein-specific endoprotease 1; farnesylated proteins-converting enzyme 1
Map Location: 1p34
EC Number: 3.4.24.84
Summary: This gene encodes a member of the peptidase M48A family. The encoded protein is a zinc metalloproteinase involved in the two step post-translational proteolytic cleavage of carboxy terminal residues of farnesylated prelamin A to form mature lamin A. Mutations in this gene have been associated with mandibuloacral dysplasia and restrictive dermopathy. [provided by RefSeq, Jul 2008]
Catalytic Activity: The peptide bond hydrolyzed can be designated -C- -A-A-X in which C is an S-isoprenylated cysteine residue, A is usually aliphatic and X is the C-terminal residue of the substrate protein, and may be any of several amino acids.
Cofactor: Name=Zn(2+); Xref=ChEBI
Disease: Lethal tight skin contracture syndrome (LTSCS) [MIM
Disease: Mandibuloacral dysplasia with type B lipodystrophy (MADB) [MIM
Function: Proteolytically removes the C-terminal three residues of farnesylated proteins. Acts on lamin A/C.
Similarity: Belongs to the peptidase M48A family.
Subcellular Location: Endoplasmic reticulum membrane ; Multi-pass membrane protein . Nucleus inner membrane ; Multi-pass membrane protein .
Tissue Specificity: Widely expressed. High levels in kidney, prostate, testis and ovary.
KEGG pathways: Terpenoid backbone biosynthesis
GO function: metal ion binding (IEA); metalloendopeptidase activity (IEA); metalloexopeptidase activity (TAS)
GO process: CAAX-box protein processing (IEA); nuclear envelope organization (IEA); prenylated protein catabolic process (IEA); proteolysis (TAS)
GO component: endoplasmic reticulum (IEA); extracellular vesicular exosome (IDA); integral component of membrane (IEA); membrane (IDA); nucleus (IEA)
Domains: CAAX prenyl protease 1; Peptidase_M48